Caption: Signaling pathways that may mediate eNOS glycosylation and phosphorylation in vascular endothelial cells. The left half of the figure shows a model based on the results presented by Du et al. in a recent issue of the JCI (). High-glucose treatment of endothelial cells is suggested to lead to the augmentation of ROS from mitochondria, leading to the activation of the glucosamine pathway by the activation of glutamine:fructose-6-phosphate amidotransferase (GFAT, the key enzyme in this pathway), ultimately increasing eNOS O-glycosylation. Basal levels of eNOS phosphorylation (green) at serine 1179 may be reciprocally attenuated by eNOS O-glycosylation with N-acetylglucosamine (GlcNAc; red). Various eNOS agonist receptors, such as those for insulin (), VEGF (), and sphingosine 1-phosphate (), are also shown (right half of the figure). These receptors typically reside in or translocate to the caveolae (shown here as a membrane invagination). Each of these cell surface receptor pathways ultimately converges at the levels of eNOS enzyme activation, but each appears to involve distinct intervening calcium-mobilizing and protein kinase pathways to activate eNOS (). Growth factors appear to activate both the α and the β isoforms of PI 3-kinase, whereas the G protein−coupled EDG-1 receptor activates only the PI 3-β isoform. Bradykinin does not appear to activate any PI 3-kinase isoform, and its effects are mediated by pertussis toxin−insensitive G proteins. By contrast, the platelet-derived agonist sphingosine 1-phosphate activates EDG-1 receptors that are coupled via pertussis toxin−sensitive G proteins. The effects of diabetes on these receptor-regulated dynamic eNOS phosphorylation pathways remain to be determined. It will be interesting to explore whether the counterbalancing of eNOS O-glycosylation and phosphorylation influences the development of diabetic vasculopathy, as suggested by Du et al. ().
Paper: More sweetness than light? A search for the causes of diabetic vasculopathy. Junsuke Igarashi, et al. J Clin Invest. 2001 Nov 15;108(10):1425-1427. PMC209431, F1
Pathway figure: Signaling pathways that may mediate eNOS glycosylation and phosphorylation in vascular endothelial cells
